Reaction: (3S)-3-hydroxybutanoyl-CoA (MNXM1105912) = (2E)-butenoyl-CoA (MNXM1363936) + H2O (WATER)
Mass and charge balanced.
Compounds:
- (3S)-3-hydroxybutanoyl-CoA (MNXM1105912; chebi:57316), C25H38N7O18P3S, charge -4, SMILES C[C@H](O)CC(=O)SCCNC(=O)CCNC(=O)[C@H](O)C(C)(C)COP(=O)([O-])OP(=O)([O-])OC[C@H]1O[C@@H](N2C=NC3=C2N=CN=C3N)[C@H](O)[C@@H]1OP(=O)([O-])[O-]
- (2E)-butenoyl-CoA (MNXM1363936; chebi:57332), C25H36N7O17P3S, charge -4, SMILES C/C=C/C(=O)SCCNC(=O)CCNC(=O)[C@H](O)C(C)(C)COP(=O)([O-])OP(=O)([O-])OC[C@H]1O[C@@H](N2C=NC3=C2N=CN=C3N)[C@H](O)[C@@H]1OP(=O)([O-])[O-]
- H2O (WATER; mnx:WATER), H2O, charge 0, SMILES [H]O[H]

The same reaction in each source database:
- BiGG: Crotonoyl-CoA + H2O H2O = (S)-3-Hydroxybutanoyl-CoA
- BiGG: H2O H2O + Crotonoyl-CoA = (S)-3-Hydroxybutanoyl-CoA
- KEGG: (S)-3-Hydroxybutanoyl-CoA <=> Crotonoyl-CoA + H2O
- MetaCyc: (S)-3-hydroxybutanoyl-CoA <=> H2O + crotonyl-CoA
- Rhea: (3S)-3-hydroxybutanoyl-CoA = (2E)-butenoyl-CoA + H2O
- ModelSEED: (S)-3-Hydroxybutyryl-CoA = H2O + Crotonyl-CoA
- ModelSEED: H2O + Crotonyl-CoA = (S)-3-Hydroxybutyryl-CoA
- VMH: (S)-3-hydroxybutanoyl-CoA(4-) => Water + crotonoyl-CoA(4-)

Names: 3-hydroxyacyl-CoA dehydratase (3-hydroxybutanoyl-CoA); 3-Hydroxybutanoyl-CoA hydro-lyase, mitochondria; (S)-3-Hydroxybutanoyl-CoA hydro-lyase; (S)-3-hydroxybutanoyl-CoA hydro-lyase; (S)-3-hydroxybutanoyl-CoA dehydrogenase; Enoyl hydrase; Enoyl-CoA hydratase; Enoyl_CoA_hydratase_1; R03026; Unsaturated acyl-CoA hydratase; crotonyl-coa hydratase; enoyl-CoA hydratase/isomerase family protein; probable enoyl CoA-hydratase/isomerase; probable enoyl-CoA hydratase/isomerase; R_R03026_x; ENOYL-COA-HYDRAT-RXN.m.chlamyexp.CROTONYL-COA_S-3-HYDROXYBUTANOYL-COA; 3-hydroxypropionyl-CoA dehydratase; short-chain-enoyl-CoA hydratase; enoyl-CoA hydratase; 3-hydroxybutyryl-CoA dehydratase
EC numbers: 4.2.1.-; 4.2.1.116 (3-hydroxypropionyl-CoA dehydratase); 4.2.1.150 (short-chain-enoyl-CoA hydratase); 4.2.1.17 (enoyl-CoA hydratase); 4.2.1.55 (3-hydroxybutyryl-CoA dehydratase)
Source identifiers: BiGG ECOAH1, BiGG ECOAH1m, BiGG ECOAH1x, KEGG R03026, MetaCyc RXN-11667, Rhea 26558, ModelSEED rxn02167, ModelSEED rxn19669, ModelSEED rxn34630, VMH ECOAH1, VMH ECOAH1m, VMH ECOAH1x
MetaNetX MNXR198710
